One subsystem of OptFlux repository model iAC560, a genome-scale metabolic model of Leishmania major strain Friedlin: 1 reaction and 2 genes.

1. lactaldehyde dehydrogenase, EC 1.2.1.22
   H2O + L Lactaldehyde + NAD+ ⇌ 2 H + L Lactate + Nicotinamide adenine dinucleotide reduced  (cytosol)
   Genes: LmjF30.2900 or LmjF36.5180

Subsystem: *Other amino acid metabolism